BRCA1 (Homo sapiens): relations recorded in PhosphoSitePlus

BRCA1 has its phosphorylation controlled by AKT1 [PMID 10542266, 17428466, 18452278, 20068231, 20085797, 20736484 and 8 more]; ATM [PMID 10373534, 10550055, 10608806, 10866324, 11114888, 11278964 and 40 more]; ATR [PMID 10550055, 10866324, 11114888, 11278964, 11313470, 12183412 and 32 more]; AURKA [PMID 14990569, 26831064]; CDK1 [PMID 10373534, 10550055, 12427729, 18452278, 19651622, 19683496 and 20 more]; CDK2 [PMID 10373534, 10550055, 12427729, 18452278, 19683496, 20068231 and 17 more]; CDK4 [PMID 17334399, 23749302, 27251275]; CHEK2 [PMID 10724175, 12427729, 14701743, 16651405, 18987440, 26831064 and 2 more]; CSNK2A1 [PMID 10403822]; FRK [PMID 29156836]; PLK1 [PMID 22424773, 25159151, 26745677, 34301763].
BRCA1 has its state changed by ATM [PMID 10373534, 10550055, 10608806, 10866324, 10910365, 11114888 and 43 more]; CDK2 [PMID 10373534, 10550055, 12427729, 15665273, 18452278, 19683496 and 18 more].